vasoactive intestinal peptide, 4-chloro-Phe(6)-Leu(17)-
Rattus norvegicus, Comparative Toxicogenomics Database, MeSH C048507

Interactions in context:
- [Bromocriptine co-treated with vasoactive intestinal peptide, 4-chloro-Phe(6)-Leu(17)-] inhibits the reaction [Diethylstilbestrol results in increased expression of PCNA protein] (PMID 15677882)
- vasoactive intestinal peptide, 4-chloro-Phe(6)-Leu(17)- inhibits the reaction [Diethylstilbestrol results in increased expression of PCNA protein] (PMID 15677882)
- vasoactive intestinal peptide, 4-chloro-Phe(6)-Leu(17)- inhibits the reaction [Diethylstilbestrol results in increased expression of PRL protein] (PMID 15677882)
- [Bromocriptine co-treated with vasoactive intestinal peptide, 4-chloro-Phe(6)-Leu(17)-] inhibits the reaction [Diethylstilbestrol results in increased expression of TGFB1 protein] (PMID 15677882)
- vasoactive intestinal peptide, 4-chloro-Phe(6)-Leu(17)- inhibits the reaction [Diethylstilbestrol results in decreased expression of TGFB1 protein] (PMID 15677882)
- [Bromocriptine co-treated with vasoactive intestinal peptide, 4-chloro-Phe(6)-Leu(17)-] inhibits the reaction [Diethylstilbestrol results in increased expression of VEGFA protein] (PMID 15677882)
- vasoactive intestinal peptide, 4-chloro-Phe(6)-Leu(17)- inhibits the reaction [Diethylstilbestrol results in decreased expression of VEGFA protein] (PMID 15677882)
- [Bromocriptine co-treated with vasoactive intestinal peptide, 4-chloro-Phe(6)-Leu(17)-] inhibits the reaction [Diethylstilbestrol results in increased expression of VIP protein] (PMID 15677882)
- vasoactive intestinal peptide, 4-chloro-Phe(6)-Leu(17)- promotes the reaction [Diethylstilbestrol results in increased expression of VIP mRNA] (PMID 15677882)
